A compound

[Properties]
Formula: C3H10NO4P
Exact mass: 155.0347
Mol weight: 155.09

[Reactions]
S-Adenosyl-L-methionine + Ethanolamine phosphate <=> S-Adenosyl-L-homocysteine + this compound (R02037, EC 2.1.1.103)
CTP + this compound <=> Diphosphate + CDP-N-methylethanolamine (R03375, EC 2.7.7.57)
S-Adenosyl-L-methionine + this compound <=> S-Adenosyl-L-homocysteine + Phosphodimethylethanolamine (R06868, EC 2.1.1.103)

[Pathways]
Glycerophospholipid metabolism (map00564)

The compound described above: N-Methylethanolamine phosphate
KEGG compound C01210

[Cross-references]
PubChem: 4432
ChEBI: 16463
PDB-CCD: 1SH[PDBj]
J-GLOBAL: J2.731.879G
